Pathway: phenylpropanoid biosynthesis
Organism: Zea mays (Maize)

Class: Aromatic compound metabolism

Member: Probable cinnamyl alcohol dehydrogenase, gene CAD, UniProt O24562, EC 1.1.1.195
  (E)-cinnamaldehyde + NADPH + H(+) => (E)-cinnamyl alcohol + NADP(+) [RHEA:10392] PMID:9675900
  (E)-coniferaldehyde + NADPH + H(+) => (E)-coniferol + NADP(+) [RHEA:22444] PMID:9675900
  (E)-sinapaldehyde + NADPH + H(+) => (E)-sinapyl alcohol + NADP(+) [RHEA:45704] PMID:9675900
  (E)-4-coumaraldehyde + NADPH + H(+) => (E)-4-coumaroyl alcohol + NADP(+) [RHEA:45724] PMID:9675900
  (E)-caffeyl aldehyde + NADPH + H(+) => (E)-caffeyl alcohol + NADP(+) [RHEA:45728] PMID:9675900
  Cofactors: Zn(2+)
  Function: Involved in lignin biosynthesis. May catalyze the final step specific for the production of lignin monomers, like coniferyl alcohol, sinapyl alcohol and 4-coumaryl alcohol.
  Evidence for the pathway: experimental (PMID:9675900)
Member: Caffeoyl-CoA O-methyltransferase 1, gene CCOAOMT1, UniProt Q9XGD6, EC 2.1.1.104
  (E)-caffeoyl-CoA + S-adenosyl-L-methionine = (E)-feruloyl-CoA + S-adenosyl-L-homocysteine + H(+) [RHEA:16925]
  Cofactors: a divalent metal cation
Member: Caffeoyl-CoA O-methyltransferase 2, gene CCOAOMT2, UniProt Q9XGD5, EC 2.1.1.104
  (E)-caffeoyl-CoA + S-adenosyl-L-methionine = (E)-feruloyl-CoA + S-adenosyl-L-homocysteine + H(+) [RHEA:16925]
  Cofactors: a divalent metal cation
  Function: Methylates caffeoyl-CoA to feruloyl-CoA and 5-hydroxyferuloyl-CoA to sinapoyl-CoA. Plays a role in the synthesis of feruloylated polysaccharides. Involved in the reinforcement of the plant cell wall. Also involved in the responding to wounding or pathogen challenge by the increased formation of cell wall-bound ferulic acid polymers.
Member: Caffeic acid 3-O-methyltransferase, gene COMT, UniProt Q06509, EC 2.1.1.68, 2.1.1.175
  (E)-caffeate + S-adenosyl-L-methionine = (E)-ferulate + S-adenosyl-L-homocysteine + H(+) [RHEA:20225]
  tricetin + 2 S-adenosyl-L-methionine => 3',5'-di-O-methyltricetin + 2 S-adenosyl-L-homocysteine + 2 H(+) [RHEA:32347]
  luteolin + S-adenosyl-L-methionine => chrysoeriol + S-adenosyl-L-homocysteine + H(+) [RHEA:14589]
  tricetin + S-adenosyl-L-methionine => 3'-O-methyltricetin + S-adenosyl-L-homocysteine + H(+) [RHEA:27493]
  Evidence for the pathway: by similarity
